Summary of natural product regulation in proteostasis machinery
Amelioration of Mitochondrial Quality Control and Proteostasis by Natural Compounds in Parkinson’s Disease Models. Bongki Cho, et al. Int J Mol Sci. 2019 Oct;20(20):5208. PMC6829248, Figure 2

Summary of natural product regulation in proteostasis machinery. Natural products have a potential role to play in the amelioration of PD-induced proteostasis impairment. They regulate UPS through E3 ligase activity, increasing the autophagy‒lysosome pathway, and inhibiting the posttranslational modifications of α-synuclein.

Automatic matches of the figure's words to Homo sapiens gene names (unchecked): RB1, MTOR, MDM2
